Category: Arginine metabolism
Organism: Homo sapiens
Source: UniProt keyword, keyword

Members (3):
1. AGMAT, ARG1, ARG2